Caption: Functional BADH2 converts γ-aminobutyraldehyde (GABald) to γ-aminobutyric acid (GABA). When BADH2 is partly or fully non-functional, GABald is diverted to the production of Δ1pyrroline and 2AP (responsible for fragrance).
Paper: Whole genome sequencing of Oryza sativa L. cv. Seeragasamba identifies a new fragrance allele in rice. Ganigara Bindusree, et al. PLoS One. 2017;12(11):e0188920. PMC5708779, F1
Pathway figure: Whole genome sequencing of Oryza sativa L. cv. Seeragasamba identifies a new fragrance allele in rice
